Pathway figure: Global Metabolic Map Defines the Effects of a Si-Based Biostimulant on Tomato Plants under Normal and Saline Conditions
Paper: A Global Metabolic Map Defines the Effects of a Si-Based Biostimulant on Tomato Plants under Normal and Saline Conditions. Kekeletso H. Chele, et al. Metabolites. 2021 Dec;11(12):820. PMC8709197, F8
Possible Homo sapiens genes, matched automatically to the figure's text: IDH1, IDH2, OTOR, CTSL, NLN

Caption: Changes in metabolism of terpenes and polyamines in response to salt stress and Si-biostimulant treatment. (A) A simplified representation of two main terpenes’ biosynthesis pathways: mevalonate pathway, which takes place in the cytosol (green) and the mitochondria (brown), and the 2-C-methyl-D-erythritol-4-phosphate (MEP) pathway which occurs in the plasmid (blue). (B) The relative abundance of the measured terpenes across non-stressed controls (dark blue), salt stressed (light blue) and Si treated plants (red) is presented as pie charts of the molecular network cluster of terpenes and derivatives (see ). (C) An outline of polyamine synthesis pathways and corresponding graphs showing levels of spermidine and spermine across stressed controls (T1), salt stressed (T2) and Si treated plants (T3 and T5) at all time points. Abbreviations: DMADP, dimethylallyl diphosphate; MEP pathway, 2-C-methyl-D-erythritol 4-phosphate pathway; IDP, isopentenyl diphosphate; FDP, farnesyl diphosphate; GDP, geranyl diphosphate; GGDP, geranylgeranyl diphosphate.
